propiconazole
Gallus gallus, Comparative Toxicogenomics Database, MeSH C045950

Interactions in context:
- propiconazole binds to and results in increased activity of ESR1 protein (PMID 33049310)
